Possible Homo sapiens genes, matched automatically to the figure's text: IFNG, H1-0, ENO1, PFKL, ALDOA

Caption: Hypoxia induction may promote apoptosis by activating of the focal adhesion/PI3K-Akt/glycolysis pathway.
Paper: Integrative Analysis of the lncRNA-Associated ceRNA Regulatory Network Response to Hypoxia in Alveolar Type II Epithelial Cells of Tibetan Pigs. Yanan Yang, et al. Front Vet Sci. 2022;9:834566. PMC8861501, F7
Pathway figure: Integrative Analysis of the lncRNA-Associated ceRNA Regulatory Network Response to Hypoxia in Alveolar Type II Epithelial Cells of Tibetan Pigs
